(Gal)2 (Glc)1 (GlcNAc)1 (LFuc)1 (Neu5Ac)1 (S)2 (Cer)1
KEGG glycan G10248

Properties
Mass: 1287.2 (Cer)
Composition: (Gal)2 (Glc)1 (GlcNAc)1 (LFuc)1 (Neu5Ac)1 (S)2 (Cer)1

Classification
Blood groups and carbohydrate antigens [br08110.html] > Lewis blood group
Glycan epitopes [br08111.html]

Cross-references
GlyTouCan: G78236BI
JCGGDB: JCGG-STR015267

References
Hemmerich S et al. Structure of the O-glycans in GlyCAM-1, an endothelial-derived ligand for L-selectin. J Biol Chem 270:12035-47 (1995) PMID:7538131
